Caption: A schematic view of therapeutic opportunities targeting mutp53 and the homeostatic mechanisms it coordinates in cancer cells. Cancer cell addiction to mutp53-dependent stress support mechanisms can be exploited for therapeutic purposes by implementing pharmacologic strategies aimed at disrupting the balance of pro- and anti-survival signaling, in combination with molecules that directly target mutp53 and/or the mechanisms leading to its cancer-specific activation. PRIMA-1 is paradigmatic of small molecule compounds restoring mutp53 to its wild-type conformation and leading to its degradation. Destabilization of mutp53 by inhibition of the Heat-shock protein (Hsp) chaperone machinery can be obtained by different compounds, including inhibitors of Hsp90-Hsp40 and HDAC inhibitors (SAHA). Molecules inhibiting different steps of the Mevalonate-RhoA axis, including statins, Zoledronic Acid (ZA) and geranylgeranyl-transferase inhibitors (GGTI) can indirectly block Hsp90 activation and mutp53 stabilization, also blunting other oncogenic effects of this metabolic axis. Similarly, Pin1 inhibitors such as ATRA/ATO and KPT-6566 prevent mutp53 oncogenic activation in tumor cells. Metformin could block glucose-dependent mutp53 stabilization, and mTOR inibitors such as Everolimus curb tumor cell survival. Therapeutic approaches can be aimed to inhibit the stress support pathways sustained by mutp53 (sensitization), or to exacerbate stress conditions to overcome stress support pathways (stress overload). E.g. proteasome inhibitors blunt a major proteotoxic stress response pathway; inhibitors of the thioredoxin system (e.g. Auranofin) block antioxidant mechanisms; DDR kinase inhibitors and PARP inhibitors prevent responses to genotoxic stress; PRIMA-1 and the Pin1 inhibitor KPT-6566 increase ROS levels in cancer cells
Paper: Mutant p53 as a guardian of the cancer cell. Fiamma Mantovani, et al. Cell Death Differ. 2019 Feb;26(2):199-212. PMC6329812, Fig. 4
Pathway figure: Schematic view of therapeutic opportunities targeting mutp53 and the homeostatic mechanisms it coordinates in cancer cells
